Pathway figure: An overview of the folate metabolism pathway in formation of essential intermediates in Leishmania
Paper: The crystal structure of Leishmania major N5,N10-methylenetetrahydrofolate dehydrogenase/cyclohydrolase and assessment of a potential drug target. Thomas C. Eadsforth, et al. Mol Biochem Parasitol. 2012 Feb;181(2-6):178-185. PMC3368264, F1
Candidate Homo sapiens genes, from OCR of the figure and alias matching: DHFR, FTL, AN

Caption: An overview of the folate metabolism pathway in formation of essential intermediates in Leishmania. (a) Dihydrofolate (DHF) is converted to tetrahydrofolate (THF) by the actions of dihydrofolate reductase (DHFR) and/or pteridine reductase (PTR1). THF is modified by serine hydroxymethyl transferase (SHMT) or formyltetrahydrofolate ligase (FTL) and the interplay between three substituted intermediates of THF is controlled by the bifunctional dehydrogenase cyclohydrolase (DHCH). Intermediates generated at each stage are utilized by other pathways, for example N5,N10-methylenetetrahydrofolate is used by thymidylate synthase (TS). (b) The action of DHCH maintains the required levels of methenyl-, methylene-, formyl-tetrahydrofolate molecules, first by an NADP+ dependent oxidation from N5,N10-methylenetetrahydrofolate to form N5,N10-methenyltetrahydrofolate, then to N10-formyltetrahydrofolate by the cyclohydrolase activity. The inhibitor LY354899 is also shown. Figure produced using ChemDraw.
